Protein arginine N-methyltransferase HSL7 (HSL7, UniProt P38274)

Organism: Saccharomyces cerevisiae S288C
Modifications: Phosphate on HSL7
EC: 2.1.1.320

Function:
Protein arginine N-methyltransferase; exhibits septin and Hsl1p-dependent localization to the bud neck in budded cells and periodic Hsl1p-dependent phosphorylation; required with Hsl1p, and Elm1p for the mother-bud neck recruitment, phosphorylation, and degradation of Swe1p; interacts directly with Swe1p; relocalizes away from bud neck upon DNA replication stress; human homolog PRMT5 can complement yeast hsl7 mutant . - Yeast Genome

Regulation:
Mitogen-activated protein kinase HOG1 inhibits (-) Protein arginine N-methyltransferase HSL7